Pathway figure: Sex differences in cancer metabolic pathways and immune response contribute to cancer sex disparity
Paper: Sex disparities matter in cancer development and therapy. Sue Haupt, et al. Nat Rev Cancer. ;21(6):393-407. PMC8284191, F5

Caption: a | Glucose metabolism may proceed through different pathways in male and female cancers. Glucose metabolism may differ in cancer cells in males and females. In male cancer cells, energy (ATP) is frequently generated from the breakdown of glucose through the glycolysis pathway (Warburg effect), feeding pyruvate into the TCA cycle and then oxidative phosphorylation. Cancer cells tend to divert pyruvate to lactate that can circulate in the bloodstream and enter other cancer cells. These processes are more prevalent in male cancers than female (for example, in non-small cell lung cancer (NSCLC)) due to higher expression levels of glucose transporter 1 (GLUT1 (REF.)), the lactate–pyruvate converting enzyme (lactate dehydrogenase (LDH), for which the LDHB subunit is higher in male gliomas) and the lactate transporter (monocarboxylic acid transporter 4 (MCT4), which is higher in male melanoma). By contrast, in females, intermediates of glucose metabolism may preferentially be diverted to the less energy-efficient pentose phosphate pathway (PPP; as in right-sided colon cancer (RCC)) that produces antioxidant NADPH and metabolic building blocks. b | Immunity differs between the sexes. Females have greater adaptive and innate immune responses than males. These confer greater antiviral T cell immunity and anticancer response. A more efficient resolution of inflammation in females protects them from chronic inflammation-associated cancers–. Additionally, female microbiota improve responses to anticancer immune therapies. On the other hand, males have higher risk of infection from pathogenic agents and, consequently, are at greater risk of infection-associated cancers.
